YNCG0032W (SGD:S000006713)
GO-CAM causal activity model. Organism: Saccharomyces cerevisiae S288C.

Annotated activities:
- YNCG0032W acts in translational elongation [curator inference: PMID 9023104]
- YNCG0032W has triplet codon-amino acid adaptor activity [match to sequence model: PMID 9023104]
Other statements:
- YNCG0032W (located in cytosol) [curator inference: PMID 9023104]